HSF3 regulon
Arabidopsis thaliana, ATRM (Arabidopsis Transcriptional Regulatory Map)

Regulator gene: AT5G16820, heat shock factor 3

Activated targets (6):
- APX1 (AT1G07890), ascorbate peroxidase 1: PMID 14722088
- GOLS2 (AT1G56600), galactinol synthase 2: PMID 18502973, 15610345
- MIPS2 (AT2G22240), myo-inositol-1-phosphate synthase 2: PMID 15610345
- GOLS1 (AT2G47180), galactinol synthase 1: PMID 18502973, 15466240
- APX2 (AT3G09640), ascorbate peroxidase 2: PMID 12068123, 14722088
- HSP17.6A (AT5G12030), heat shock protein 17.6A: PMID 17059409
